# ORMDL3 (ORMDL sphingolipid biosynthesis regulator 3)

Organism: Homo sapiens
Source: PhosphoSitePlus regulatory sites

Modified sites with a known effect (1):
- P137 hy: SLMSVLIpKLPQLHG | function: protein degradation; ubiquitination; intracellular localization; enzymatic activity, induced | note: Induces SPT activity | PMID 36408842

Protein type: Membrane protein, integral; Membrane protein, multi-pass
UniProt: Q8N138
